MNXR165084: UDP-2,3-diacylglucosamine diphosphatase

Reaction: UMP (MNXM1104823) + 2 H(+) (MNXM1) + lipid X (P. putida) (MNXM819501) = UDP-2-N-[(3R)-3-hydroxydodecanoyl]-3-O-[(3R)-3-hydroxydecanoyl]-alpha-D-glucosamine (MNXM819502) + H2O (WATER)
Mass and charge balanced.
EC numbers: 3.6.1.54 (UDP-2,3-diacylglucosamine diphosphatase)

The same reaction in each source database:
- MetaCyc RXN-20786: UDP-2-N-[(3R)-3-hydroxydodecanoyl]-3-O-[(3R)-3-hydroxydecanoyl]-alpha-D-glucosamine + H2O => lipid X (P. putida) + UMP + 2 H+
